Kinetic measurements of one enzymatic reaction
Arabidopsis thaliana: Acid--thiol ligases (EC 6.2.1), 4CLL5 (Q84P21). Source: Identification of a peroxisomal acyl-activating enzyme involved in the biosynthesis of jasmonic acid in Arabidopsis (PMID 16963437).
  - forward direction; tissue leaf; recombinant; pH 7.5; concentration(ATP) 0.005 M, Km(8-[(1R,2R)-3-Oxo-2-{(Z)-pent-2-enyl}cyclopentyl]octanoate) 4.5e-05 M, concentration(Coenzyme A) 0.0005 M, concentration(8-[(1R,2R)-3-Oxo-2-{(Z)-pent-2-enyl}cyclopentyl]octanoate) 0 to 0.0001 M

Reaction: ATP + Coenzyme A + 8-[(1R,2R)-3-Oxo-2-{(Z)-pent-2-enyl}cyclopentyl]octanoate <-> Diphosphate + AMP + 8-[(1R,2R)-3-Oxo-2-{(Z)-pent-2-enyl}cyclopentyl]octanoyl-CoA (SABIO-RK)
MetaNetX Reaction: MNXR131453